small nucleolar RNA SNORA4
KEGG ortholog K26321
Symbol: SNORA4, ACA4

[Functional classification]
KEGG Orthology (KO) > Brite Hierarchies > Protein families: genetic information processing > Ribosome biogenesis
KEGG Orthology (KO) > Brite Hierarchies > RNA family > Non-coding RNAs
Ribosome biogenesis > Related small nucleolar RNAs > Box H/ACA snoRNAs > SnoRNAs act as guides for pseudouridynation
Non-coding RNAs > Small nucleolar RNA

[Genes in model organisms]
Homo sapiens (human): 124900241, 124900496, 124900524, SNORA4
Mus musculus (house mouse): Gm25582, Gm26495, Gm25588, Gm24616, Gm24460, Gm24728
Rattus norvegicus (rat): Snora4, 120099067

[References]
Kiss AM et al. Human box H/ACA pseudouridylation guide RNA machinery. Mol Cell Biol 24:5797-807 (2004) doi:10.1128/MCB.24.13.5797-5807.2004
